MNXR170373: reaction in the MetaNetX namespace

Reaction: pentyl acetate + NADP(+) + H2O = H(+) + heptan-2-one + O2 + NADPH
Mass and charge balanced.
Compounds:
- pentyl acetate (MNXM100349; chebi:87362), C7H14O2, charge 0, SMILES CCCCCOC(C)=O
- NADP(+) (MNXM5; chebi:58349), C21H25N7O17P3, charge -3, SMILES NC(=O)C1=CC=C[N+]([C@@H]2O[C@H](COP(=O)([O-])OP(=O)([O-])OC[C@H]3O[C@@H](N4C=NC5=C4N=CN=C5N)[C@H](OP(=O)([O-])[O-])[C@@H]3O)[C@@H](O)[C@H]2O)=C1
- H2O (WATER; mnx:WATER), H2O, charge 0, SMILES [H]O[H]
- H(+) (MNXM1; mnx:PROTON), H, charge 1, SMILES [H+]
- heptan-2-one (MNXM56141; chebi:5672), C7H14O, charge 0, SMILES CCCCCC(C)=O
- O2 (MNXM735438; chebi:15379), O2, charge 0, SMILES O=O
- NADPH (MNXM738702; chebi:57783), C21H26N7O17P3, charge -4, SMILES NC(=O)C1=CN([C@@H]2O[C@H](COP(=O)([O-])OP(=O)([O-])OC[C@H]3O[C@@H](N4C=NC5=C4N=CN=C5N)[C@H](OP(=O)([O-])[O-])[C@@H]3O)[C@@H](O)[C@H]2O)C=CC1

The same reaction in each source database:
- Rhea 54836: heptan-2-one + NADPH + O2 + H(+) = pentyl acetate + NADP(+) + H2O
